Candidate Homo sapiens genes, from OCR of the figure and alias matching: IGFALS, PIK3CA, PIK3CG, PIK3R3, PIK3R4, PIK3CB, PIK3CD, PIK3R5, PIK3R6, AKT2, AKT3, AKT1, GSK3B, WNT1, WNT5A, WNT6, WNT7A, WNT8A, WNT8B, WNT10B, WNT2B, WNT16, WNT2, WNT3, WNT7B, WNT11, WNT9A, WNT9B, WNT4, WNT10A, WNT5B, WNT3A, GSK3A

Caption: Abnormal regulation of the GSK3 activity in amyotrophic lateral sclerosis (ALS). A number of studies have found the inhibition of the PI3K/Akt and Wnt pathway in injured motor neurons of ALS pathological condition. This leads to abnormal activation of the GSK3 signaling in ALS neurons. The final outcome of disease phenotypes cause by GSK3 activation is further modulated by other mechanisms, which are currently incompletely understood. Further studies are needed to examine how ALS-causing genes such as SOD, TDP-43, and FUS increase GSK3 activity in neurons and how GSK3 activation is involved in the cytoplasmic aggregate formation of toxic proteins.
Paper: Recent Advances on the Role of GSK3β in the Pathogenesis of Amyotrophic Lateral Sclerosis. Hyun-Jun Choi, et al. Brain Sci. 2020 Oct;10(10):675. PMC7600609, F2
Pathway figure: Abnormal regulation of the GSK3 activity in amyotrophic lateral sclerosis (ALS)
